Subunit: C3
Organism: Homo sapiens

Complexes listed under this subunit:
C3, CFP x2 [PDB; PDB:6s0b]
C3 x2, CD46 [PDB; PDB:5fo8]
C3 x4, CR1 x2 [PDB; PDB:5fo9]
C3 x4, CD55 x2 [PDB; PDB:5foa]
CFB, C3 x2, CFP x2 [PDB; PDB:7noz]
CFD x2, CFB x2, C3 x4 [PDB; PDB:2xwb]
C3 x4, CFI x4, CFH x2 [PDB; PDB:5o32]
C3 x6, VSIG4 x2 [PDB; PDB:2ice, PDB:2icf]
C3 x4, ITGAM x2 [PDB; PDB:4m76, PDB:7akk]
C3, CR2 x2 [PDB; PDB:1w2s, PDB:3oed, PDB:1ghq]
C5 convertase complex: C3, C2, C4A, C4B [SIGNOR]
proMBP-angiotensinogen-c3dg complex: AGT, C3, PRG2 [CORUM; PMID 7539791]
APOL1 complex A (APOL1, APOA1, HPR, C3): APOL1, HPR, C3, APOA1 [CORUM; PMID 26586272]
C3 x2, CFH [PDB; PDB:3oxu, PDB:5o35, PDB:2wii, PDB:4ont, PDB:3rj3, PDB:2xqw, PDB:4zh1]
C3 convertase complex (C3bBb): CFB, C3 x2 [ComplexPortal, PDB, SIGNOR; PMID 27782331, 14755292, 27031863, 26489954; PDB:2xwj]
C5 convertase complex (C3bBbC3b): C3 x2 [ComplexPortal, PDB, SIGNOR; PMID 19196712, 26489954, 17051150, 27013439, 21205667, 27782329, 6225800, 14755292, 15454921, 17051160, 6559201; PDB:2a73, PDB:6yo6, PDB:2noj, PDB:6ru5, PDB:2qki, PDB:4hw5, PDB:2i07, PDB:7tv9]